Regulon: Purine regulon
Species: Clostridium novyi NT
Database: RegPrecise 3
Biological process: Purine metabolism
Effector: Adenine; Guanine
Regulator family: RF00167
Regulog: Purine - Clostridiaceae
Regulator type: RNA regulatory element
Size: 5 genes in 4 operons
Method: comparative genomics reconstruction; positions are relative to the first gene's start codon

Regulated operons:
- pbuO. Element: AACAGAATATTAATC... at -169 (score 79.2). Genes: pbuO (NT01CX_2252): xanthine/uracil permease family protein.
- guaB-guaA. Element: CGCAGAGAAATAAAA... at -243 (score 67.4). Genes: guaB (NT01CX_0460): Inosine-5'-monophosphate dehydrogenase (EC 1.1.1.205); guaA (NT01CX_0459): GMP synthase [glutamine-hydrolyzing] (EC 6.3.5.2).
- xpt. Element: AATTAAATAATGTTC... at -255 (score 75.6). Genes: xpt (NT01CX_0402): Xanthine phosphoribosyltransferase (EC 2.4.2.22).
- pbuO. Element: TTAAATACGTTATTA... at -282 (score 75.7). Genes: pbuO (NT01CX_2417): xanthine/uracil permease family protein.
